MNXR204338: reaction in the MetaNetX namespace

Reaction: (S)-carnitine + H(+) + decanedioyl-CoA = O-sebacoylcarnitine + CoA
Mass and charge balanced.
Compounds:
- (S)-carnitine (MNXM1105736; chebi:11060), C7H15NO3, charge 0, SMILES C[N+](C)(C)C[C@@H](O)CC(=O)[O-]
- H(+) (MNXM1; mnx:PROTON), H, charge 1, SMILES [H+]
- decanedioyl-CoA (MNXM726242; chebi:76316), C31H47N7O19P3S, charge -5, SMILES CC(C)(COP(=O)([O-])OP(=O)([O-])OC[C@H]1O[C@@H](N2C=NC3=C2N=CN=C3N)[C@H](O)[C@@H]1OP(=O)([O-])[O-])[C@@H](O)C(=O)NCCC(=O)NCCSC(=O)CCCCCCCCC(=O)[O-]
- O-sebacoylcarnitine (MNXM158937; chebi:73057), C17H31NO6, charge 0, SMILES C[N+](C)(C)CC(CC(=O)[O-])OC(=O)CCCCCCCCC(=O)O
- CoA (MNXM727276; chebi:57287), C21H32N7O16P3S, charge -4, SMILES CC(C)(COP(=O)([O-])OP(=O)([O-])OC[C@H]1O[C@@H](N2C=NC3=C2N=CN=C3N)[C@H](O)[C@@H]1OP(=O)([O-])[O-])[C@@H](O)C(=O)NCCC(=O)NCCS

The same reaction in each source database:
- VMH C10DCc: L-Carnitine + sebacoylcoa => Coenzyme A + sebacoyl carnitine
- VMH SEBCOACROT: L-Carnitine + sebacoylcoa => Coenzyme A + sebacoyl carnitine
